mmu-miR-26a-5p
Mus musculus, miRTarBase

Content: experimentally tested microRNA to target interactions; genes are those of the organism named

Repressed targets with strong evidence (9):
- Atf2 (activating transcription factor 2): Immunocytochemistry, Luciferase reporter assay, qRT-PCR, Western blot, Flow, Immunoblot (site AAAUUUUUUUUUUUUUACUUGAA, ACUUGAA); PMID 26376347
- Ccn2 (cellular communication network factor 2): Immunofluorescence, Luciferase reporter assay, qRT-PCR, Western blot; PMID 24594795
- Ezh2 (enhancer of zeste 2 polycomb repressive complex 2 subunit): qRT-PCR, Western blot, Reporter assay;Western blot;qRT-PCR;Other (site TACTTGAA); qRT-PCR, Western blot, Other, Reporter assay;Western blot;qRT-PCR;Other (site CTTTGAATAAAGAATACTTGAA); PMID 18281287, 34058933
- mt-Co2 (cytochrome c oxidase II, mitochondrial): ChIP-seq, Luciferase reporter assay, qRT-PCR, Western blot; PMID 25907560
- Pten (phosphatase and tensin homolog): qRT-PCR, Western blot; HITS-CLIP, qRT-PCR, Western blot (site UACCAUGAAAAAAAAAAAA, ACCAUGAAAAAAAAAAAA); PMID 24233972, 23142080
- Ripk2 (receptor (TNFRSF)-interacting serine-threonine kinase 2): Immunoblot, Luciferase reporter assay, qRT-PCR; PMID 26391398
- Smad4 (SMAD family member 4): Immunofluorescence, Luciferase reporter assay, qRT-PCR, Western blot (site UUUGGAUAUUUUUGUACUUGAU); PMID 24594795
- Tug1 (taurine upregulated gene 1): Immunoprecipitaion, Luciferase reporter assay, qRT-PCR, Western blot; PMID 27508018
- Wnt5a (WNT family member 5A): Luciferase reporter assay; PMID 27040676

Weak evidence from HITS-CLIP, PMID 21258322 (7):
- Slc7a1 (solute carrier family 7 (cationic amino acid transporter, y+ system), member 1)
- Cercam (cerebral endothelial cell adhesion molecule)
- Arfrp1 (ARF related protein 1)
- Mrpl45 (mitochondrial ribosomal protein L45)
- Sumf2 (sulfatase modifying factor 2)
- Zbtb9 (zinc finger and BTB domain containing 9)
- Slc35d2 (solute carrier family 35, member D2)

Weak evidence from HITS-CLIP, PMID 23142080 (2):
Lhfpl3, Kpna2

Weak evidence from HITS-CLIP, PMID 25083871 (7):
Abca5 Tecpr2 Nus1 Rgs17 Zfp563 Ceacam18 Ddx17
